Caption: Nutrients as donors of epigenetic marks. Components of the one carbon metabolism pathway and TCA cycle that directly contribute the epigenetic marks for DNA and histone modifications. C, cytosine; G, guanine; CH3, methyl group; CH2OH, hydroxylmethyl group; Ac, acetyl group; Su, succinyl group; Ma, malonyl group; Glu, glutaryl group; TETs, ten-eleven-translocation enzymes; DNMTs, DNA methyltransferase enzymes; HMTs, histone methyltransferase enzymes; HATs, histone acetyltransferase enzymes; K, lysine; R, arginine; 5-MTHF, 5-methyltetrahydrofolate; SAM, S-adenosylmethionine; SAH, S-adenosylhomocysteine.
Paper: Dietary Modulation of the Epigenome. Folami Y. Ideraabdullah, et al. Physiol Rev. 2018 Apr 1;98(2):667-695. PMC5966714, F4
Pathway figure: Nutrients as donors of epigenetic marks
